Emzadirib (USAN)
KEGG drug D12558

[Properties]
- Formula: C27H40N4O6S2
- Exact mass: 580.2389
- Mol weight: 580.7597

[Efficacy]
- Antineoplastic

[Targets]
- RAD51

[Pathways of the targets]
- Homologous recombination (hsa03440)
- Fanconi anemia pathway (hsa03460)
- Pathways in cancer (hsa05200)

[Classification]
- Target-based classification of drugs > Not elsewhere classified > Cellular process > Ubiquitin system > RAD51

[Cross-references]
- CAS: 2301085-04-9
